Pathway: Flavonoid biosynthesis
KEGG reference pathway map00941
Class: Metabolism > Biosynthesis of other secondary metabolites

Flavonoids are a major class of plant secondary metabolites that serves a multitude of functions including pigments and antioxidant activity. Flavonoids are synthesized from phenylpropanoid derivatives by condensation with malonyl-CoA. For example, condensation of p-coumaroyl-CoA (C6-C3) with three malonyl-CoA (C3) molecules results in naringenin chalcone with a diphenylpropane (C6-C3-C6) unit, which is converted to naringenin with the flavone (2-phenylchromen-4-one) backbone by conjugate ring closure. These and further modifications yield a variety of structural forms including chalcones, flavanones, dihyroflavonols, and flavans, anthocyanins, flavones and flavonols, and isoflavonoids.

## Flavonoid biosynthesis, naringenin => pelargonidin (module M00138)
1. Naringenin => Dihydrokaempferol. Reaction R02444: Naringenin + 2-Oxoglutarate + Oxygen <=> Dihydrokaempferol + Succinate + CO2 [EC 1.14.11.9]. Catalysed by naringenin 3-dioxygenase (F3H, K00475). Genes: Arabidopsis F3H.
2. Dihydrokaempferol => cis-3,4-Leucopelargonidin. Reaction R03123: cis-3,4-Leucopelargonidin + NADP+ <=> Dihydrokaempferol + NADPH + H+ [EC 1.1.1.219]. Catalysed by bifunctional dihydroflavonol 4-reductase/flavanone 4-reductase (DFR, K13082). Genes: Arabidopsis DFR.
3. cis-3,4-Leucopelargonidin => Pelargonidin. Reaction R04276: cis-3,4-Leucopelargonidin + 2-Oxoglutarate + Oxygen <=> Pelargonidin + Succinate + CO2 + 2 H2O [EC 1.14.20.4]. Catalysed by anthocyanidin synthase (ANS, K05277). Genes: Arabidopsis AT4G22870, LDOX.

## Flavanone biosynthesis, p-coumaroyl-CoA => liquiritigenin (module M00940)
1. p-Coumaroyl-CoA => Isoliquiritigenin. Reaction R06568: p-Coumaroyl-CoA + 3 Malonyl-CoA + NADPH + H+ <=> Isoliquiritigenin + 4 CoA + 3 CO2 + NADP+ + H2O [EC 2.3.1.170]. Catalysed by chalcone synthase (CHS, K00660); chalcone reductase (CHR, K08243). Genes: Arabidopsis TT4.
2. Reaction R06556: Isoliquiritigenin <=> Liquiritigenin [EC 5.5.1.6]. Catalysed by chalcone isomerase (K01859). Genes: Arabidopsis TT5, CHIL, AT5G66220.

## Further reactions
- Naringenin => Eriodictyol. Reaction R02442: Naringenin + [Reduced NADPH---hemoprotein reductase] + Oxygen <=> Eriodictyol + [Oxidized NADPH---hemoprotein reductase] + H2O [EC 1.14.14.81, 1.14.14.82]. Catalysed by flavonoid 3'-monooxygenase (CYP75B1, K05280); flavonoid 3',5'-hydroxylase (CYP75A, K13083). Genes: Arabidopsis TT7.
- Eriodictyol => Luteolin. Reaction R03590: Eriodictyol + 2-Oxoglutarate + Oxygen <=> Luteolin + Succinate + CO2 + H2O [EC 1.14.20.5]. Catalysed by flavone synthase I (FNSI, K13077).
- Luteolin => Tricetin. Reaction R10260: Luteolin + [Reduced NADPH---hemoprotein reductase] + Oxygen <=> Tricetin + [Oxidized NADPH---hemoprotein reductase] + H2O [EC 1.14.14.81, 1.14.13.88]. Catalysed by flavonoid 3',5'-hydroxylase (CYP75A, K13083).
- Eriodictyol => Taxifolin. Reaction R03640: Eriodictyol + 2-Oxoglutarate + Oxygen <=> Taxifolin + Succinate + CO2 [EC 1.14.11.9]. Catalysed by naringenin 3-dioxygenase (F3H, K00475). Genes: Arabidopsis F3H.
- Taxifolin => Quercetin. Reaction R02160: Taxifolin + 2-Oxoglutarate + Oxygen <=> Quercetin + Succinate + CO2 + H2O [EC 1.14.20.6]. Catalysed by flavonol synthase (FLS, K05278). Genes: Arabidopsis FLS1, FLS6, FLS2, FLS3, FLS4, FLS5.
- Quercetin => Myricetin. Reaction R10258: Quercetin + [Reduced NADPH---hemoprotein reductase] + Oxygen <=> Myricetin + [Oxidized NADPH---hemoprotein reductase] + H2O [EC 1.14.14.81, 1.14.13.88]. Catalysed by flavonoid 3',5'-hydroxylase (CYP75A, K13083).
- Taxifolin => Leucocyanidin. Reaction R03636: Leucocyanidin + NADP+ <=> Taxifolin + NADPH + H+ [EC 1.1.1.219]. Catalysed by bifunctional dihydroflavonol 4-reductase/flavanone 4-reductase (DFR, K13082). Genes: Arabidopsis DFR.
- Leucocyanidin => Cyanidin. Reaction R05036: Cyanidin + Succinate + CO2 + 2 H2O <=> Leucocyanidin + 2-Oxoglutarate + Oxygen + H+ [EC 1.14.20.4]. Catalysed by anthocyanidin synthase (ANS, K05277). Genes: Arabidopsis AT4G22870, LDOX.
- Cyanidin => (-)-Epicatechin. Reaction R06542: (-)-Epicatechin + 2 NADP+ <=> Cyanidin + 2 NADPH + H+ [EC 1.3.1.77]. Catalysed by anthocyanidin reductase (ANR, K08695). Genes: Arabidopsis BAN.
- Leucocyanidin => Taxifolin. Reaction R05723: Leucocyanidin + 2-Oxoglutarate + Oxygen <=> Taxifolin + Succinate + CO2 + H2O [EC 1.14.20.4]. Catalysed by anthocyanidin synthase (ANS, K05277). Genes: Arabidopsis AT4G22870, LDOX.
- Taxifolin => Dihydromyricetin. Reaction R03639: Taxifolin + [Reduced NADPH---hemoprotein reductase] + Oxygen <=> Dihydromyricetin + [Oxidized NADPH---hemoprotein reductase] + H2O [EC 1.14.14.81]. Catalysed by flavonoid 3',5'-hydroxylase (CYP75A, K13083).
- Dihydromyricetin => Leucodelphinidin. Reaction R05038: Leucodelphinidin + NADP+ <=> Dihydromyricetin + NADPH + H+ [EC 1.1.1.219]. Catalysed by bifunctional dihydroflavonol 4-reductase/flavanone 4-reductase (DFR, K13082). Genes: Arabidopsis DFR.
- Leucodelphinidin => Delphinidin. Reaction R05037: Delphinidin + Succinate + CO2 + 2 H2O <=> Leucodelphinidin + 2-Oxoglutarate + Oxygen + H+ [EC 1.14.20.4]. Catalysed by anthocyanidin synthase (ANS, K05277). Genes: Arabidopsis AT4G22870, LDOX.
- Delphinidin => (-)-Epigallocatechin. Reaction R06543: (-)-Epigallocatechin + 2 NADP+ <=> Delphinidin + 2 NADPH + H+ [EC 1.3.1.77]. Catalysed by anthocyanidin reductase (ANR, K08695). Genes: Arabidopsis BAN.
- Leucodelphinidin => (+)-Gallocatechin. Reaction R06533: Leucodelphinidin + NADPH + H+ <=> (+)-Gallocatechin + NADP+ + H2O [EC 1.17.1.3]. Catalysed by leucoanthocyanidin reductase (LAR, K13081).
- Dihydromyricetin => Myricetin. Reaction R06539: Dihydromyricetin + 2-Oxoglutarate + Oxygen <=> Myricetin + Succinate + CO2 + H2O [EC 1.14.20.6]. Catalysed by flavonol synthase (FLS, K05278). Genes: Arabidopsis FLS1, FLS6, FLS2, FLS3, FLS4, FLS5.
- Leucocyanidin => (+)-Catechin. Reaction R06532: Leucocyanidin + NADPH + H+ <=> (+)-Catechin + NADP+ + H2O [EC 1.17.1.3]. Catalysed by leucoanthocyanidin reductase (LAR, K13081).
- Eriodictyol => Luteoforol. Reaction R04901: Luteoforol + NADP+ <=> Eriodictyol + NADPH + H+ [EC 1.1.1.234]. Catalysed by bifunctional dihydroflavonol 4-reductase/flavanone 4-reductase (DFR, K13082). Genes: Arabidopsis DFR.
- Eriodictyol => Pentahydroxyflavanone. Reaction R04902: Eriodictyol + [Reduced NADPH---hemoprotein reductase] + Oxygen <=> Pentahydroxyflavanone + [Oxidized NADPH---hemoprotein reductase] + H2O [EC 1.14.14.81]. Catalysed by flavonoid 3',5'-hydroxylase (CYP75A, K13083).
- Pentahydroxyflavanone => Dihydromyricetin. Reaction R05039: Pentahydroxyflavanone + 2-Oxoglutarate + Oxygen <=> Dihydromyricetin + Succinate + CO2 [EC 1.14.11.9]. Catalysed by naringenin 3-dioxygenase (F3H, K00475). Genes: Arabidopsis F3H.
- Pentahydroxyflavanone => Tricetin. Reaction R06551: Pentahydroxyflavanone + 2-Oxoglutarate + Oxygen <=> Tricetin + Succinate + CO2 + H2O [EC 1.14.20.5]. Catalysed by flavone synthase I (FNSI, K13077).
- Reaction R08012: Eriodictyol <=> Homoeriodictyol.
- Eriodictyol => Luteolin. Reaction R12279: Eriodictyol + [Reduced NADPH---hemoprotein reductase] + Oxygen <=> Luteolin + [Oxidized NADPH---hemoprotein reductase] + 2 H2O [EC 1.14.19.76]. Catalysed by flavone synthase II (CYP93B2_16, K23179); flavone synthase II (CYP93G1, K23180).
- Naringenin => Apigenin. Reaction R02445: Naringenin + 2-Oxoglutarate + Oxygen <=> Apigenin + Succinate + CO2 + H2O [EC 1.14.20.5]. Catalysed by flavone synthase I (FNSI, K13077).
- Apigenin => Luteolin. Reaction R06537: Apigenin + [Reduced NADPH---hemoprotein reductase] + Oxygen <=> Luteolin + [Oxidized NADPH---hemoprotein reductase] + H2O [EC 1.14.14.81, 1.14.14.82]. Catalysed by flavonoid 3'-monooxygenase (CYP75B1, K05280); flavonoid 3',5'-hydroxylase (CYP75A, K13083). Genes: Arabidopsis TT7.
- Reaction R06822: Apigenin <=> Vitexin.
- Naringenin => Naringenin 7-O-beta-D-glucoside. Reaction R02897: UDP-glucose + Naringenin <=> UDP + Naringenin 7-O-beta-D-glucoside [EC 2.4.1.185]. Enzyme: flavanone 7-O-beta-glucosyltransferase.
- Naringenin 7-O-beta-D-glucoside => Naringin. Reaction R06820: Naringenin 7-O-beta-D-glucoside + UDP-L-rhamnose <=> Naringin + UDP [EC 2.4.1.236]. Catalysed by flavanone 7-O-glucoside 2''-O-beta-L-rhamnosyltransferase (C12RT1, K13080).
- Naringenin => Apiforol. Reaction R06610: Naringenin + NADPH + H+ <=> Apiforol + NADP+ [EC 1.1.1.234]. Catalysed by bifunctional dihydroflavonol 4-reductase/flavanone 4-reductase (DFR, K13082). Genes: Arabidopsis DFR.
- Reaction R08026: Naringenin <=> Hesperetin.
- Hesperetin => Hesperetin 7-O-glucoside. Reaction R08021: UDP-glucose + Hesperetin <=> UDP + Hesperetin 7-O-glucoside [EC 2.4.1.185]. Enzyme: flavanone 7-O-beta-glucosyltransferase.
- Hesperetin 7-O-glucoside => Neohesperidin. Reaction R08022: Hesperetin 7-O-glucoside + UDP-L-rhamnose <=> Neohesperidin + UDP [EC 2.4.1.236]. Catalysed by flavanone 7-O-glucoside 2''-O-beta-L-rhamnosyltransferase (C12RT1, K13080).
- Reaction R08129: Naringenin <=> 8-C-Glucosylnaringenin.
- Reaction R08130: 8-C-Glucosylnaringenin <=> Vitexin.
- Naringenin => Sakuranetin. Reaction R09791: S-Adenosyl-L-methionine + Naringenin <=> S-Adenosyl-L-homocysteine + Sakuranetin [EC 2.1.1.232]. Catalysed by naringenin 7-O-methyltransferase (NOMT, K22440).
- Naringenin => Isosakuranetin. Reaction R12213: Naringenin + S-Adenosyl-L-methionine <=> Isosakuranetin + S-Adenosyl-L-homocysteine [EC 2.1.1.231]. Catalysed by flavonoid 4'-O-methyltransferase (SOMT-2, K23053).
- Naringenin => Apigenin. Reaction R12278: Naringenin + [Reduced NADPH---hemoprotein reductase] + Oxygen <=> Apigenin + [Oxidized NADPH---hemoprotein reductase] + 2 H2O [EC 1.14.19.76]. Catalysed by flavone synthase II (CYP93B2_16, K23179); flavone synthase II (CYP93G1, K23180).
- Dihydrokaempferol => Taxifolin. Reaction R03124: Dihydrokaempferol + [Reduced NADPH---hemoprotein reductase] + Oxygen <=> Taxifolin + [Oxidized NADPH---hemoprotein reductase] + H2O [EC 1.14.14.81, 1.14.14.82]. Catalysed by flavonoid 3'-monooxygenase (CYP75B1, K05280); flavonoid 3',5'-hydroxylase (CYP75A, K13083). Genes: Arabidopsis TT7.
- Dihydrokaempferol => Kaempferol. Reaction R03126: Dihydrokaempferol + 2-Oxoglutarate + Oxygen <=> Kaempferol + Succinate + CO2 + H2O [EC 1.14.20.6]. Catalysed by flavonol synthase (FLS, K05278). Genes: Arabidopsis FLS1, FLS6, FLS2, FLS3, FLS4, FLS5.
- Kaempferol => Quercetin. Reaction R06538: Kaempferol + [Reduced NADPH---hemoprotein reductase] + Oxygen <=> Quercetin + [Oxidized NADPH---hemoprotein reductase] + H2O [EC 1.14.14.81, 1.14.14.82]. Catalysed by flavonoid 3'-monooxygenase (CYP75B1, K05280); flavonoid 3',5'-hydroxylase (CYP75A, K13083). Genes: Arabidopsis TT7.
- cis-3,4-Leucopelargonidin => Dihydrokaempferol. Reaction R06540: cis-3,4-Leucopelargonidin + 2-Oxoglutarate + Oxygen <=> Dihydrokaempferol + Succinate + CO2 + H2O [EC 1.14.20.4]. Catalysed by anthocyanidin synthase (ANS, K05277). Genes: Arabidopsis AT4G22870, LDOX.
- cis-3,4-Leucopelargonidin => Afzelechin. Reaction R06615: cis-3,4-Leucopelargonidin + NADPH + H+ <=> Afzelechin + NADP+ + H2O [EC 1.17.1.3]. Catalysed by leucoanthocyanidin reductase (LAR, K13081).
- Pelargonidin => (-)-Epiafzelechin. Reaction R06541: (-)-Epiafzelechin + 2 NADP+ <=> Pelargonidin + 2 NADPH + H+ [EC 1.3.1.77]. Catalysed by anthocyanidin reductase (ANR, K08695). Genes: Arabidopsis BAN.
- p-Coumaroyl-CoA => Naringenin chalcone. Reaction R01613: p-Coumaroyl-CoA + 3 Malonyl-CoA <=> Naringenin chalcone + 4 CoA + 3 CO2 [EC 2.3.1.74]. Catalysed by chalcone synthase (CHS, K00660). Genes: Arabidopsis TT4.
- Naringenin chalcone => Naringenin. Reaction R02446: Naringenin <=> Naringenin chalcone [EC 5.5.1.6]. Catalysed by chalcone isomerase (K01859). Genes: Arabidopsis TT5, CHIL, AT5G66220.
- Naringenin chalcone => Desmethylxanthohumol. Reaction R08003: Naringenin chalcone + Dimethylallyl diphosphate <=> Desmethylxanthohumol + Diphosphate.
- Desmethylxanthohumol => Xanthohumol. Reaction R08004: Desmethylxanthohumol + S-Adenosyl-L-methionine <=> Xanthohumol + S-Adenosyl-L-homocysteine [EC 2.1.1.338]. Catalysed by desmethylxanthohumol 6'-O-methyltransferase (OMT1, K21581).
- Xanthohumol => 4-O-Methylxanthohumol. Reaction R12264: S-Adenosyl-L-methionine + Xanthohumol <=> S-Adenosyl-L-homocysteine + 4-O-Methylxanthohumol [EC 2.1.1.339]. Catalysed by xanthohumol 4'-O-methyltransferase (OMT2, K21582).
- Naringenin chalcone => 2',4,4',6'-Tetrahydroxychalcone 4'-O-glucoside. Reaction R08006: Naringenin chalcone + UDP-glucose <=> 2',4,4',6'-Tetrahydroxychalcone 4'-O-glucoside + UDP [EC 2.4.1.286]. Catalysed by chalcone 4'-O-glucosyltransferase (K21372).
- 2',4,4',6'-Tetrahydroxychalcone 4'-O-glucoside => Aureusidin 6-O-glucoside. Reaction R08008: 2',4,4',6'-Tetrahydroxychalcone 4'-O-glucoside + Oxygen <=> Aureusidin 6-O-glucoside + H2O [EC 1.21.3.6]. Catalysed by aureusidin synthase (AS1, K13079).
- Naringenin chalcone => Phlorizin chalcone. Reaction R08013: Naringenin chalcone + UDP-glucose <=> Phlorizin chalcone + UDP [EC 2.4.1.-]. Catalysed by chalcononaringenin 2'-O-glucosyltransferase (DICGT, K13078).
- p-Coumaroyl-CoA => 4-Coumaroylshikimate. Reaction R02416: p-Coumaroyl-CoA + Shikimate <=> CoA + 4-Coumaroylshikimate [EC 2.3.1.133]. Catalysed by shikimate O-hydroxycinnamoyltransferase (HCT, K13065). Genes: Arabidopsis SHT, HCT, AT5G57840.
- 4-Coumaroylshikimate => 5-O-Caffeoylshikimic acid. Reaction R06582: 4-Coumaroylshikimate + [Reduced NADPH---hemoprotein reductase] + Oxygen <=> 5-O-Caffeoylshikimic acid + [Oxidized NADPH---hemoprotein reductase] + H2O [EC 1.14.14.96]. Catalysed by 5-O-(4-coumaroyl)-D-quinate 3'-monooxygenase (CYP98A, C3'H, K09754). Genes: Arabidopsis CYP98A3.
- 5-O-Caffeoylshikimic acid => Caffeoyl-CoA. Reaction R07433: 5-O-Caffeoylshikimic acid + CoA <=> Caffeoyl-CoA + Shikimate [EC 2.3.1.133]. Catalysed by shikimate O-hydroxycinnamoyltransferase (HCT, K13065). Genes: Arabidopsis SHT, HCT, AT5G57840.
- Caffeoyl-CoA => Feruloyl-CoA. Reaction R01942: S-Adenosyl-L-methionine + Caffeoyl-CoA <=> S-Adenosyl-L-homocysteine + Feruloyl-CoA [EC 2.1.1.104]. Catalysed by caffeoyl-CoA O-methyltransferase (K00588). Genes: Arabidopsis AT1G24735, CCOAMT, AT4G26220, CCoAOMT1.
- Feruloyl-CoA => Homoeriodictyol chalcone. Reaction R07989: Feruloyl-CoA + 3 Malonyl-CoA <=> Homoeriodictyol chalcone + 4 CoA + 3 CO2 [EC 2.3.1.74]. Catalysed by chalcone synthase (CHS, K00660). Genes: Arabidopsis TT4.
- Reaction R07992: Homoeriodictyol chalcone <=> Homoeriodictyol.
- Caffeoyl-CoA => Eriodictyol chalcone. Reaction R07988: Caffeoyl-CoA + 3 Malonyl-CoA <=> Eriodictyol chalcone + 4 CoA + 3 CO2 [EC 2.3.1.74]. Catalysed by chalcone synthase (CHS, K00660). Genes: Arabidopsis TT4.
- Reaction R07991: Eriodictyol chalcone <=> Eriodictyol.
- Eriodictyol chalcone => 2',3,4,4',6'-Peptahydroxychalcone 4'-O-glucoside. Reaction R08007: Eriodictyol chalcone + UDP-glucose <=> 2',3,4,4',6'-Peptahydroxychalcone 4'-O-glucoside + UDP [EC 2.4.1.286]. Catalysed by chalcone 4'-O-glucosyltransferase (K21372).
- 2',3,4,4',6'-Peptahydroxychalcone 4'-O-glucoside => Bracteatin 6-O-glucoside. Reaction R08009: 2',3,4,4',6'-Peptahydroxychalcone 4'-O-glucoside + Oxygen <=> Bracteatin 6-O-glucoside + H2O [EC 1.21.3.6]. Catalysed by aureusidin synthase (AS1, K13079).
- 2',3,4,4',6'-Peptahydroxychalcone 4'-O-glucoside => Aureusidin 6-O-glucoside. Reaction R08010: 2 2',3,4,4',6'-Peptahydroxychalcone 4'-O-glucoside + Oxygen <=> 2 Aureusidin 6-O-glucoside + 2 H2O [EC 1.21.3.6]. Catalysed by aureusidin synthase (AS1, K13079).
- Reaction R08031: Eriodictyol chalcone <=> Homoeriodictyol chalcone.
- p-Coumaroyl-CoA => p-Coumaroyl quinic acid. Reaction R07432: p-Coumaroyl-CoA + Quinate <=> CoA + p-Coumaroyl quinic acid [EC 2.3.1.133]. Catalysed by shikimate O-hydroxycinnamoyltransferase (HCT, K13065). Genes: Arabidopsis SHT, HCT, AT5G57840.
- p-Coumaroyl quinic acid => Chlorogenate. Reaction R04342: p-Coumaroyl quinic acid + [Reduced NADPH---hemoprotein reductase] + Oxygen <=> Chlorogenate + [Oxidized NADPH---hemoprotein reductase] + H2O [EC 1.14.14.96]. Catalysed by 5-O-(4-coumaroyl)-D-quinate 3'-monooxygenase (CYP98A, C3'H, K09754). Genes: Arabidopsis CYP98A3.
- Chlorogenate => Caffeoyl-CoA. Reaction R01945: Caffeoyl-CoA + Quinate <=> CoA + Chlorogenate [EC 2.3.1.133, 2.3.1.99]. Catalysed by shikimate O-hydroxycinnamoyltransferase (HCT, K13065). Genes: Arabidopsis SHT, HCT, AT5G57840.
- Reaction R07436: p-Coumaroyl-CoA <=> Caffeoyl-CoA [EC 1.14.13.-].
- p-Coumaroyl-CoA => Dihydro-4-coumaroyl-CoA. Reaction R12112: Dihydro-4-coumaroyl-CoA + NADP+ <=> p-Coumaroyl-CoA + NADPH + H+ [EC 1.3.1.117]. Enzyme: hydroxycinnamoyl-CoA reductase.
- Dihydro-4-coumaroyl-CoA => Phloretin. Reaction R12117: Dihydro-4-coumaroyl-CoA + 3 Malonyl-CoA <=> Phloretin + 4 CoA + 3 CO2 [EC 2.3.1.74]. Catalysed by chalcone synthase (CHS, K00660). Genes: Arabidopsis TT4.
- Phloretin => Phlorizin. Reaction R12088: UDP-glucose + Phloretin <=> UDP + Phlorizin [EC 2.4.1.357]. Catalysed by phlorizin synthase (PGT1, K22845).
- Reaction R07994: Isoliquiritigenin <=> Butein.
- Reaction R07995: Butein <=> Butin [EC 5.5.1.6]. Catalysed by chalcone isomerase (K01859). Genes: Arabidopsis TT5, CHIL, AT5G66220.
- Butin => Fustin. Reaction R07997: Butin + 2-Oxoglutarate + Oxygen <=> Fustin + Succinate + CO2 [EC 1.14.11.9]. Catalysed by naringenin 3-dioxygenase (F3H, K00475). Genes: Arabidopsis F3H.
- Fustin => Fisetinidol-4beta-ol. Reaction R07999: Fisetinidol-4beta-ol + NADP+ <=> Fustin + NADPH + H+ [EC 1.1.1.219]. Catalysed by bifunctional dihydroflavonol 4-reductase/flavanone 4-reductase (DFR, K13082). Genes: Arabidopsis DFR.
- Reaction R08001: Fisetinidol-4beta-ol <=> Fustin.
- Liquiritigenin => 7,4'-Dihydroxyflavone. Reaction R07712: Liquiritigenin + 2-Oxoglutarate + Oxygen <=> 7,4'-Dihydroxyflavone + Succinate + CO2 + H2O [EC 1.14.20.5]. Catalysed by flavone synthase I (FNSI, K13077).
- Liquiritigenin => Garbanzol. Reaction R07996: Liquiritigenin + 2-Oxoglutarate + Oxygen <=> Garbanzol + Succinate + CO2 [EC 1.14.11.9]. Catalysed by naringenin 3-dioxygenase (F3H, K00475). Genes: Arabidopsis F3H.
- Garbanzol => 5-Deoxyleucopelargonidin. Reaction R07998: 5-Deoxyleucopelargonidin + NADP+ <=> Garbanzol + NADPH + H+ [EC 1.1.1.219]. Catalysed by bifunctional dihydroflavonol 4-reductase/flavanone 4-reductase (DFR, K13082). Genes: Arabidopsis DFR.
- Reaction R08000: 5-Deoxyleucopelargonidin <=> Garbanzol.
- Garbanzol => Fustin. Reaction R08032: Garbanzol + [Reduced NADPH---hemoprotein reductase] + Oxygen <=> Fustin + [Oxidized NADPH---hemoprotein reductase] + H2O [EC 1.14.14.82]. Catalysed by flavonoid 3'-monooxygenase (CYP75B1, K05280). Genes: Arabidopsis TT7.
- Liquiritigenin => Butin. Reaction R08002: Liquiritigenin + [Reduced NADPH---hemoprotein reductase] + Oxygen <=> Butin + [Oxidized NADPH---hemoprotein reductase] + H2O [EC 1.14.14.82]. Catalysed by flavonoid 3'-monooxygenase (CYP75B1, K05280). Genes: Arabidopsis TT7.
- Liquiritigenin => 7,4'-Dihydroxyflavone. Reaction R12277: Liquiritigenin + [Reduced NADPH---hemoprotein reductase] + Oxygen <=> 7,4'-Dihydroxyflavone + [Oxidized NADPH---hemoprotein reductase] + 2 H2O [EC 1.14.19.76]. Catalysed by flavone synthase II (CYP93B2_16, K23179).
- Cinnamoyl-CoA => Pinocembrin chalcone. Reaction R07987: Cinnamoyl-CoA + 3 Malonyl-CoA <=> Pinocembrin chalcone + 4 CoA + 3 CO2 [EC 2.3.1.74]. Catalysed by chalcone synthase (CHS, K00660). Genes: Arabidopsis TT4.
- Reaction R07990: Pinocembrin chalcone <=> Pinocembrin [EC 5.5.1.6]. Catalysed by chalcone isomerase (K01859). Genes: Arabidopsis TT5, CHIL, AT5G66220.
- Pinocembrin => Pinobanksin. Reaction R07993: Pinocembrin + 2-Oxoglutarate + Oxygen <=> Pinobanksin + Succinate + CO2 [EC 1.14.11.9]. Catalysed by naringenin 3-dioxygenase (F3H, K00475). Genes: Arabidopsis F3H.
- Reaction R08028: Pinobanksin <=> Pinobanksin 3-O-acetate.
- Pinobanksin => Galangin. Reaction R08082: Pinobanksin + 2-Oxoglutarate + Oxygen <=> Galangin + Succinate + CO2 + H2O [EC 1.14.20.6]. Catalysed by flavonol synthase (FLS, K05278). Genes: Arabidopsis FLS1, FLS6, FLS2, FLS3, FLS4, FLS5.
- Reaction R08029: Pinocembrin <=> Pinostrobin.
- Pinocembrin => Chrysin. Reaction R08081: Pinocembrin + 2-Oxoglutarate + Oxygen <=> Chrysin + Succinate + CO2 + H2O [EC 1.14.20.5]. Catalysed by flavone synthase I (FNSI, K13077).
- Cinnamoyl-CoA => p-Coumaroyl-CoA. Reaction R08815: Cinnamoyl-CoA + [Reduced NADPH---hemoprotein reductase] + Oxygen <=> p-Coumaroyl-CoA + [Oxidized NADPH---hemoprotein reductase] + H2O [EC 1.14.14.91, 1.14.13.11]. Catalysed by trans-cinnamate 4-monooxygenase (CYP73A, K00487). Genes: Arabidopsis C4H.
- Reaction R11596: S-Adenosyl-L-methionine + Xanthohumol <=> S-Adenosyl-L-homocysteine + 4'-O-Methylxanthohumol [EC 2.1.1.339]. Catalysed by xanthohumol 4'-O-methyltransferase (OMT2, K21582).

## Modules
- Flavanone biosynthesis, phenylalanine => naringenin (M00137)
- Flavonoid biosynthesis, naringenin => pelargonidin (M00138)
- Flavanone biosynthesis, p-coumaroyl-CoA => liquiritigenin (M00940)

## Related pathways
- Phenylpropanoid biosynthesis (map00940)
- Anthocyanin biosynthesis (map00942)
- Isoflavonoid biosynthesis (map00943)
- Flavone and flavonol biosynthesis (map00944)

## Cross-references
- GO: 0009813

## References
- Tsai CJ et al. Genome-wide analysis of the structural genes regulating defense phenylpropanoid metabolism in Populus. New Phytol 172:47-62 (2006) doi:10.1111/j.1469-8137.2006.01798.x
- Ono E et al. Localization of a flavonoid biosynthetic polyphenol oxidase in vacuoles. Plant J 45:133-43 (2006) doi:10.1111/j.1365-313X.2005.02625.x
- Morreel K et al. Genetical metabolomics of flavonoid biosynthesis in Populus: a case study. Plant J 47:224-37 (2006) doi:10.1111/j.1365-313X.2006.02786.x
- Ono E et al. Yellow flowers generated by expression of the aurone biosynthetic pathway. Proc Natl Acad Sci U S A 103:11075-80 (2006) doi:10.1073/pnas.0604246103
- Halbwirth H et al. Synthesis of (14C)-labeled 5-deoxyflavonoids and their application in the study of dihydroflavonol/leucoanthocyanidin interconversion by dihydroflavonol 4-reductase. Plant Sci 170:587-595 (2006) doi:10.1016/j.plantsci.2005.10.013
- Stevens JF and Page JE. Xanthohumol and related prenylflavonoids from hops and beer: to your good health! Phytochemistry 65:1317-30 (2004) doi:10.1016/j.phytochem.2004.04.025
- Ogata J et al. Cloning and heterologous expression of cDNAs encoding flavonoid glucosyltransferases from Dianthus caryophyllus. Plant Biotechnol 21:367-375 (2004) doi:10.5511/plantbiotechnology.21.367
- Springob K et al. Recent advances in the biosynthesis and accumulation of anthocyanins. Nat Prod Rep 20:288-303 (2003) doi:10.1039/b109542k
- Shimada N et al. A cluster of genes encodes the two types of chalcone isomerase involved in the biosynthesis of general flavonoids and legume-specific 5-deoxy(iso)flavonoids in Lotus japonicus. Plant Physiol 131:941-51 (2003) doi:10.1104/pp.004820
- Halbwirth H et al. Biochemical formation of anthocyanins in silk tissue of Zea mays. Plant Sci 164:489-495 (2003) doi:10.1016/S0168-9452(02)00433-8
- Martens S et al. Impact of biochemical pre-studies on specific metabolic engineering strategies of flavonoid biosynthesis in plant tissues. Biochem Eng J 14:227-235 (2003) doi:10.1016/S1369-703X(02)00224-3
- Nakayama T et al. Aureusidin synthase: a polyphenol oxidase homolog responsible for flower coloration. Science 290:1163-6 (2000) doi:10.1126/science.290.5494.1163
- Lewinsohn E et al. Flavanone Glycoside Biosynthesis in Citrus: Chalcone Synthase, UDP-Glucose:Flavanone-7-O-Glucosyl-Transferase and -Rhamnosyl-Transferase Activities in Cell-Free Extracts. Plant Physiol 91:1323-8 (1989) doi:10.1104/pp.91.4.1323
- PubMed ids linked to this entry: 11073455, 12644647, 12828368, 15231405, 16367960, 16667183, 16774647, 16832053, 16945088
